EC 2.5.1.98: Rhizobium leguminosarum exopolysaccharide glucosyl ketal-pyruvate-transferase (BRENDA)
Class: Transferases > Transferring alkyl or aryl groups, other than methyl groups > Transferring alkyl or aryl groups, other than methyl groups (only sub-subclass identified to date)

Protein:
- pssM (Q9FCP2); Rhizobium leguminosarum [Ivashina 2010]

Natural substrates and products:
- phosphoenolpyruvate + [D-GlcA-beta-(1->4)-2-O-Ac-D-GlcA-beta-(1->4)-D-Glc-beta-(1->4)-[3-O-CH3-CH2CH(OH)C(O)-D-Gal-beta-(1->4)-D-Glc-beta-(1->4)-D-Glc-beta-(1->4)-D-Glc-beta-(1->6)]-2(or3)-O-Ac-D-Glc-alpha-(1->6)]n -> [D-GlcA-beta-(1->4)-2-O-Ac-D-GlcA-beta-(1->4)-D-Glc-beta-(1->4)-[3-O-CH3-CH2CH(OH)C(O)-D-Gal-beta-(1->3)-4,6-CH3(COO-)C-D-Glc-beta-(1->4)-D-Glc-beta-(1->4)-D-Glc-beta-(1->6)]-2(or3)-O-Ac-D-Glc-alpha-(1->6)]n + phosphate; Rhizobium leguminosarum [Ivashina 2010]

Function:
- malfunction (knock-out of pssM leads to the absence of the pyruvic acid ketal group at the subterminal glucose in the repeating unit of exopolysaccharide (shown by 13C and 1H nuclear magnetic resonance analysis)); Rhizobium leguminosarum [Ivashina 2010]
- physiological function (Rhizobium leguminosarum bv. viciae strain VF39 synthesizes an acidic exopolysaccharide, which is necessary to establish nitrogen-fixing symbiosis with Pisum sativum, Vicia faba, and Vicia sativa. This exopolysaccharide is a polymer of an octasaccharide repeating unit consisting of a backbone of two glucose and two glucuronic acid residues, a side chain of three glucose and one gaThe pssM gene encodes ketal pyruvate transferase, which is responsible for pyruvylation of subterminal glucose in the EPS repeating unit); Rhizobium leguminosarum [Ivashina 2010]

References:
[Ivashina 2010] Ivashina, T.V.; Fedorova, E.E.; Ashina, N.P.; Kalinchuk, N.A.; Druzhinina, T.N.; Shashkov, A.S.; Shibaev, V.N.; Ksenzenko, V.N. Mutation in the pssM gene encoding ketal pyruvate transferase leads to disruption of Rhizobium leguminosarum bv. viciae-Pisum sativum symbiosis (2010), J. Appl. Microbiol., 109, 731-742.